Candidate Homo sapiens genes, from OCR of the figure and alias matching: SPX, PLEKHB1, NBL1, PNOC, NINL

Caption: Model for the NIGT1-centred transcriptional cascade. a Model for the transcriptional cascade that modulates nitrate uptake in response to fluctuations in the nitrate condition. Nitrate activates NLP, which directly upregulates both the NRT2.1 and NIGT1-clade gene promoters. Thus, NRT2.1 expression is initially activated (1) and then repressed by expression of NIGT1-clade genes (2). Increases in NRT2.1 expression lead to enhanced uptake of nitrate as a substrate for nitrate assimilation and also a signal for activating NLP. The expression level of NRT2.1 is modulated by the balance of these positive and negative regulatory loops. b Model for the transcriptional cascade that integrates nitrate and P-starvation signalling pathways. When P nutrient (phosphate) is abundant, PHR1 is kept inactive by the SPX–inositol polyphosphate (*) complex. Thus, the nitrate-NLP cascade activates the NRT2.1 promoter independently of the PHR1 pathway. Upon P depletion, PHR1 is freed and enhances the expression of NIGT1-clade genes, leading to reductions in both NRT2.1 expression and nitrate uptake
Paper: A NIGT1-centred transcriptional cascade regulates nitrate signalling and incorporates phosphorus starvation signals in Arabidopsis. Yoshie Maeda, et al. Nat Commun. 2018;9:1376. PMC5893545, F9
Pathway figure: Model for the NIGT1-centred transcriptional cascade
